One subsystem of iWFL_1372, a genome-scale metabolic model of Escherichia coli W: 4 reactions and 6 genes.

1. Raffinose hydrolase, EC 3.2.1.26
   H2O + Raffinose -> D-Fructose + Melibiose  (periplasm)
   Genes: cobU [ECW_m2165]

2. D Galactosamine transport via PEPPyr  periplasm
   D Galactosamine [periplasm] + Phosphoenolpyruvate [cytosol] -> D Galactosamine 6 phosphate [cytosol] + Pyruvate [cytosol]
   Genes: agaF [ECW_m3404] and agaB [ECW_m3408] and agaC [ECW_m3409] and agaD [ECW_m3410]

3. N Acetyl D Galactosamine 6 phosphate isomerase, EC 5.3.1.-
   D Galactosamine 6 phosphate + H2O -> Ammonium + D-Tagatose 6-phosphate  (cytosol)
   Genes: agaI [ECW_m3411]

4. D Galactosamine 6 phosphate isomerase
   N Acetyl D galactosamine 6 phosphate + H2O -> D Galactosamine 6 phosphate + Ammonium  (cytosol)
   Genes: agaI [ECW_m3411]

Subsystem: Alternate Carbon source